A human gene variant entry

## Variations
mutations; OmimVar: 179590

## Networks
IgSF CAM signaling (nt06546)

## Diseases
Aplasia or hypoplasia of the breasts and/or nipples (H02811)

This variant is PTPRF mutation.
KEGG variant 5792v1, Homo sapiens
Type: Loss of function
Gene: PTPRF  protein tyrosine phosphatase receptor type F

## References
Borck G et al. Homozygous truncating PTPRF mutation causes athelia. Hum Genet 133:1041-7 (2014) PMID:24781087
